Glycan: (Gal)1 (GlcNAc)1 (Neu5Ac)2 (Asn)1
KEGG glycan G11077

## Properties
- Mass: 947.9 (Asn)
- Composition: (Gal)1 (GlcNAc)1 (Neu5Ac)2 (Asn)1

## Cross-references
- CCSD
- GlyTouCan: G53957WR
- JCGGDB: JCGG-STR030569
